Unique role of innate lymphoid cells in cancer and the hepatic microenvironment
The unique role of innate lymphoid cells in cancer and the hepatic microenvironment. Sophie Curio, et al. Cell Mol Immunol. 2022 Sep;19(9):1012-1029. PMC9424527, F3

Immune cell function in liver pathologies. A Liver cancer risk factors include alcohol-induced liver injury, which is associated with an increase in endotoxins in the liver that activate Kupffer cells to produce TNF-α and IL-6. This results in increased production of complement factors that drive an inflammatory environment. In pathogen infection, group 1 ILCs and cytotoxic T cells can recognize and eliminate infected hepatocytes. ILC1s can express PD-L1 in settings of chronic infection, which negatively regulates adaptive immune responses. Kupffer cells can be both proinflammatory and anti-inflammatory. Proinflammatory Kupffer cells produce TNF-α, and anti-inflammatory Kupffer cells produce TGF-β. Monocytes can regulate T cells to produce the proinflammatory cytokine IL-17. Obesity activates a cascade in which Kupffer cells produce TNF-α and IL-6, resulting in chronic inflammation and the development of fatty liver disease. B Chronic inflammation can lead to liver fibrosis. NK cells and ILC1s can directly recognize and eliminate activated stellate cells in the fibrotic liver, a pathway that can be inhibited by TGF-β secretion. C Sustained inflammation and fibrosis can result in the development of hepatocellular carcinoma. NK cells can directly kill cancerous cells but ultimately can become dysfunctional, for example, in response to TGF-β, which is highly expressed in hepatic inflammation. These dysfunctional NK cells express receptors that negatively regulate their cytotoxicity. CD49a+ ILC1s can inhibit NK cell function and promote cancer growth by producing proangiogenic factors allowing tumor growth
